Pathway figure: The mechanism by which ARM promotes chemoresistance via PPARG/ABCG2 pathway
Paper: Adipocyte-rich microenvironment promotes chemoresistance via upregulation of peroxisome proliferator-activated receptor gamma/ABCG2 in epithelial ovarian cancer. Siqi Chen, et al. Int J Mol Med. 2024 Apr;53(4). PMC10914313, F7
Text mining of the figure suggests these Homo sapiens genes: CD36, ABCG2, TF

Caption: Proposed model for the mechanism by which ARM promotes chemoresistance via PPARγ/ABCG2 pathway. Adipose tissue, which is composed of various types of cells including adipocytes, fibroblasts, immune cells and endothelial cells, secrete various factors such as fatty acids, lipids and adipokines to form ARM. When fatty acids are transported into EOC cells by different receptors, including FABPs, CD36 and FATPs and adipokines bind with their receptors, the PPARγ/ABCG2 pathway is upregulated. Thus, ARM promotes chemoresistance by increasing ABCG2 expression via upregulation of PPARγ. Therefore, inhibition of ARM-educated PPARγ can attenuate chemoresistance and decrease the undesirable side effects of chemotherapy. FABPs, fatty acid-binding proteins; FATPs, Fatty acid transport proteins; ARM, adipocyte-rich microenvironment; PPARγ, peroxisome proliferator-activated receptor γ; ABCG2, ABC transporter G family member 2; EOC, epithelial ovarian cancer; DDP, cisplatin; PTX, paclitaxel
